A human disease entry

## Pathogens
- Enterovirus A
- Enterovirus B
- Enterovirus C
- Enterovirus D

The disease described above: Enterovirus infection
KEGG disease H00393
Also called: Non-polio enterovirus infection
Category: Viral infectious disease

Enteroviruses are a large and diverse group of viruses belonging to the genus Enterovirus in the family Picornaviridae of +ssRNA viruses. Most non-polio enterovirus infections are mild, but some of them can cause hand, foot and mouth disease, viral conjunctivitis, viral meningitis and other diseases.

## Subgroups
- Hand, foot and mouth disease
- Herpangina
- Acute hemorrhagic conjunctivitis
- Aseptic meningitis
- Epidemic myalgia

## Classification
- Human diseases in ICD-11 classification > 01 Certain infectious or parasitic diseases > Viral infections of the central nervous system > 1C8E  Viral meningitis, not elsewhere classified
- Human diseases in ICD-11 classification > 01 Certain infectious or parasitic diseases > Certain other viral diseases > 1D83  Epidemic myalgia
- Human diseases in ICD-11 classification > 01 Certain infectious or parasitic diseases > Certain other viral diseases > 1D84  Viral conjunctivitis
- Human diseases in ICD-11 classification > 01 Certain infectious or parasitic diseases > Certain other viral diseases > Viral infection of unspecified site > 1D91  Enterovirus infection of unspecified site
- Human diseases in ICD-11 classification > 01 Certain infectious or parasitic diseases > Viral infections characterised by skin or mucous membrane lesions > 1F05  Picornavirus infections presenting in the skin or mucous membranes
- Genome-based classification of infectious diseases > Viral infections > Infections caused by +ssRNA viruses

## Cross-references
- ICD-11: 1C8E.1 1D83 1D84.1 1D91 1F05
- MeSH: D004769
- MedlinePlus: 000965 000969 001340

## References
- Palacios G and Oberste MS. Enteroviruses as agents of emerging infectious diseases. J Neurovirol 11:424-33 (2005) doi:10.1080/13550280591002531
- Rhoades RE et al. Enterovirus infections of the central nervous system. Virology 411:288-305 (2011) doi:10.1016/j.virol.2010.12.014
